Immunoregulatory pathways
Emerging Vaccine Therapy Approaches for Prostate Cancer. Guru Sonpavde, et al. Rev Urol. 2010 Winter;12(1):25-34. PMC2859139, Figure 1

Immunoregulatory pathways. Proapoptotic stimuli (radiation, chemotherapy) trigger apoptosis of tumor cells and phagocytosis by antigen-presenting dendritic cells (DCs). Tumor-associated antigens (TAA) are processed and presented by major histocompatibility complex (MHC) class II molecules on the DC surface to naïve CD4}+ thelper T cells (TH0). A subset of peptides is also delivered into the cytoplasm of DCs and “cross-presented” by MHC class I molecules to CD8+ T cells. If the DCs are sufficiently activated, they upregulate costimulatory B7 (CD80, CD86) and the CD40 receptor. If a cognate T cell exists, it is activated by the combination of MHC-peptide and costimulation, leading to upregulation of CD40L, which provides a retrograde signal for optimum activation of DCs. Fully activated or “licensed” DCs make TH1 polarizing cytokines, like interleukin (IL)-12, which drive differentiation to the TH1 cytokine-producing pathway. Subsequently, activated DCs can activate TAA-specific CD8+ T cells, which proliferate and differentiate into cytotoxic T lymphocytes. Insufficient DC activation can lead to polarization of helper TH2 cells (which favors humoral immunity, ie, B cells) and expansion of inhibitory regulatory Treg cells. IFN, interferon; TGF, transforming growth factor.

Automatic matches of the figure's words to Homo sapiens gene names (unchecked): IFNG, TGFB1, CD40, CD28
